EC 2.1.3.2: aspartate carbamoyltransferase (BRENDA) (part 5 of 6)
Reaction: Carbamoyl phosphate + L-aspartate = phosphate + N-Carbamoyl-L-aspartate

Protein in Triticum aestivum: wheat [Jacobson 1973]; studied in [Yon 1973, Yon 1981, Grayson 1979, Khan 1996, Khan 1999]
Reaction and mechanism in Triticum aestivum: carbamoyl phosphate + L-aspartate = phosphate + N-carbamoyl-L-aspartate (reaction mechanism) [Jacobson 1973]
Natural substrates and products in Triticum aestivum: carbamoylphosphate + L-aspartate -> phosphate + N-carbamoyl-L-aspartate [Jacobson 1973, Yon 1973, Yon 1981, Grayson 1979, Khan 1996, Khan 1999]
Substrates and products in Triticum aestivum: carbamoyl phosphate + L-aspartate -> phosphate + N-carbamoyl-L-aspartate [Jacobson 1973, Yon 1973, Yon 1981, Grayson 1979, Khan 1996, Khan 1999]
Inhibitors (-) in Triticum aestivum: UMP (0.1 mM, 25% inhibition, inhibition increases to 80% and 90% in the presence of 0.2 mM and 0.6 mM deoxycholate respectively) [Yon 1973]; UMP (fatty acids with chains of C8 or longer, dodecylsulfate and decylsulfonate potentiate inhibition) [Khan 1996]; UMP [Khan 1999]
Ki in Triticum aestivum: 0.00049 mM for UMP [Khan 1999]
KM in Triticum aestivum: 0.023 mM for Carbamoyl phosphate (in the absence of UMP) [Khan 1999]; 0.16 mM for L-aspartate [Khan 1999]
kcat in Triticum aestivum: 47.2 s-1 for Carbamoyl phosphate [Khan 1999]
Specific activity in Triticum aestivum: 60.7 µmol/min/mg [Yon 1981]; 14 µmol/min/mg [Grayson 1979]; 10.21 µmol/min/mg [Khan 1999]
Source tissue in Triticum aestivum: germ [Jacobson 1973, Yon 1973, Grayson 1979]
Stability in Triticum aestivum: 50% glycerol stabilizes [Yon 1981]; cold-labile when highly purified, must be stored at room temperature, complete loss of activity after 24 h at pH 7.0 and 0°C [Grayson 1979]
Storage in Triticum aestivum: 4°C, 50 mM Tris-HCl, pH 7.5, 25% glycerol, 3 mM sodium azide, indefinitely, no loss of activity [Khan 1999]
Purification in Triticum aestivum: CaCl2, heat, ethanol, 10-carboxydecylamino-Sepharose, DEAE-cellulose [Yon 1981]; purification steps at room temperatur [Grayson 1979]; ethanol, 10-carboxydecyl-Sepharose, DEAE-cellulose [Khan 1999]

Protein in Mya arenaria: studied in [Etchian 2003, Etchian 2004]
Natural substrates and products in Mya arenaria: link between enzyme activity and gametogenesis [Etchian 2004]
Substrates and products in Mya arenaria: carbamoyl phosphate + L-aspartate -> phosphate + N-carbamoyl-L-aspartate [Etchian 2003]
Activators (+) in Mya arenaria: dimethylformamide [Etchian 2003]; dimethylsulfamide [Etchian 2003]
KM in Mya arenaria: 3.2 mM for Carbamoyl phosphate (pH 8.23, 37°C) [Etchian 2003]; 3.93 mM for Carbamoyl phosphate (pH 9.4, 37°C) [Etchian 2003]; 6.25 mM for L-aspartate (pH 8.23, 37°C) [Etchian 2003]; 7.35 mM for L-aspartate (pH 9.4, 37°C) [Etchian 2003]
Specific activity in Mya arenaria: highest activity in Tris-HCl buffer, followed by Tris-acetate EDTA, glycine sodium and cacodylate buffer [Etchian 2003]
Source tissue in Mya arenaria: gonad [Etchian 2003]; gonad (high acitivity at development and ripe stage, low in indifferent, spawning or spent stage) [Etchian 2004]
pH optimum in Mya arenaria: 9.2 [Etchian 2003]
Temperature optimum in Mya arenaria: 37 °C [Etchian 2003]
Thermal stability in Mya arenaria: 60 °C (10 min, 50% residual activity) [Etchian 2003]
Storage in Mya arenaria: -20°C, 35 days, loss of 50% activity [Etchian 2003]; -80°C, 35 days, stable [Etchian 2003]

Protein in Helicobacter pylori: studied in [Burns 1997]
Natural substrates and products in Helicobacter pylori: carbamoylphosphate + L-aspartate -> phosphate + N-carbamoyl-L-aspartate [Burns 1997]
Substrates and products in Helicobacter pylori: carbamoyl phosphate + L-aspartate -> phosphate + N-carbamoyl-L-aspartate [Burns 1997]
Inhibitors (-) in Helicobacter pylori: acetyl phosphate (3 mM, 50% inhibition) [Burns 1997]; CDP (10 mM, 61% inhibition) [Burns 1997]; CTP (10 mM, 79% inhibition) [Burns 1997]; GTP [Burns 1997]; Maleate (15 mM, 50% inhibition) [Burns 1997]; N-(Phosphonoacetyl)-L-aspartate (0.0001 mM, 50% inhibition) [Burns 1997]; Phosphonoacetic acid (1 mM, 50% inhibition) [Burns 1997]; succinate (10 mM, 50% inhibition) [Burns 1997]
KM in Helicobacter pylori: 0.61 mM for Carbamoyl phosphate (in cell extracts) [Burns 1997]; 11.6 mM for L-aspartate (in cell extracts) [Burns 1997]
pH optimum in Helicobacter pylori: 8 (sharp decline in activity below and above) [Burns 1997]
Thermal stability in Helicobacter pylori: 45 °C [Burns 1997]

Protein in Mytilus edulis: mussel [Mathieu 1985]
Natural substrates and products in Mytilus edulis: carbamoylphosphate + L-aspartate -> phosphate + N-carbamoyl-L-aspartate [Mathieu 1985]
Substrates and products in Mytilus edulis: carbamoyl phosphate + L-aspartate -> phosphate + N-carbamoyl-L-aspartate [Mathieu 1985]
Cofactors in Mytilus edulis: ATP (no effect) [Mathieu 1985]
Activators (+) in Mytilus edulis: dimethyl sulfoxide (strong stimulation) [Mathieu 1985]; not activated by ATP [Mathieu 1985]; N,N-dimethylmethanamide (strong stimulation) [Mathieu 1985]
Inhibitors (-) in Mytilus edulis: Cu2+ (strong inhibition) [Mathieu 1985]; not inhibited by CTP [Mathieu 1985]; p-hydroxymercuribenzoate (strong inhibition) [Mathieu 1985]
KM in Mytilus edulis: 7 mM for Carbamoyl phosphate [Mathieu 1985]; 18 mM for L-aspartate [Mathieu 1985]
Source tissue in Mytilus edulis: mantle [Mathieu 1985]

Protein in Vibrio sp.: isolated from the deep atlantic [Xu 1998]
Natural substrates and products in Vibrio sp.: carbamoylphosphate + L-aspartate -> phosphate + N-carbamoyl-L-aspartate [Xu 1998]
Substrates and products in Vibrio sp.: carbamoyl phosphate + L-aspartate -> phosphate + N-carbamoyl-L-aspartate [Xu 1998]
Inhibitors (-) in Vibrio sp.: CTP [Xu 1998]; Phenylglyoxal [Xu 1998]; succinate [Xu 1998]
KM in Vibrio sp.: 0.3 mM for Carbamoyl phosphate [Xu 1998]
Molecular weight in Vibrio sp.: 320000 Da (gel filtration) [Xu 1998]
pH optimum in Vibrio sp.: 9-10 [Xu 1998]
Temperature range in Vibrio sp.: 2-50 °C (20% of maximal activity at 2°C, 30% at 6°C) [Xu 1998]
Thermal stability in Vibrio sp.: 60 °C (more than 90% inactivation after 15 min, half-life: 4 min) [Xu 1998]
Cloning in Vibrio sp.: expression in Escherichia coli [Xu 1998]
Purification in Vibrio sp.: native and recombinant enzyme [Xu 1998]

Protein in Rattus norvegicus: studied in [Mori 1978, Lowenstein 1956, Jacobson 1973]
Reaction and mechanism in Rattus norvegicus: carbamoyl phosphate + L-aspartate = phosphate + N-carbamoyl-L-aspartate (reaction mechanism) [Jacobson 1973]
Natural substrates and products in Rattus norvegicus: carbamoylphosphate + L-aspartate -> phosphate + N-carbamoyl-L-aspartate [Mori 1978, Lowenstein 1956, Jacobson 1973]
Substrates and products in Rattus norvegicus: carbamoyl phosphate + L-aspartate -> phosphate + N-carbamoyl-L-aspartate [Mori 1978, Lowenstein 1956, Jacobson 1973]
Inhibitors (-) in Rattus norvegicus: iodoacetate [Lowenstein 1956]; p-chloromercuribenzoate [Lowenstein 1956]
Source tissue in Rattus norvegicus: hepatoma ascites cell [Mori 1978]; liver [Mori 1978, Lowenstein 1956]; spleen [Jacobson 1973]
Purification in Rattus norvegicus: multienzyme complex [Mori 1978]

Protein in Pseudomonas mendocina: studied in [Santiago 2003]
Inhibitors (-) in Pseudomonas mendocina: ADP (5 mM, 8% residual activity) [Santiago 2003]; ATP (5 mM, 8% residual activity) [Santiago 2003]; CDP (5 mM, 23% residual activity) [Santiago 2003]; CTP (5 mM, 37% residual activity) [Santiago 2003]; diphosphate (5 mM, 10% residual activity) [Santiago 2003]; GDP (5 mM, 38% residual activity) [Santiago 2003]; GTP (5 mM, 11% residual activity) [Santiago 2003]; UDP (5 mM, 7% residual activity) [Santiago 2003]; UMP (5 mM, 21% residual activity) [Santiago 2003]

Protein in Thermotoga maritima: pyrBI (P96111) [Chen 1998]
Substrates and products in Thermotoga maritima: carbamoyl phosphate + L-aspartate -> phosphate + N-carbamoyl-L-aspartate [Chen 1998]
Activators (+) in Thermotoga maritima: ATP (2 mM, activates) [Chen 1998]
Inhibitors (-) in Thermotoga maritima: CTP (2 mM, about 90% inhibition) [Chen 1998]; UTP (2 mM, about 90% inhibition) [Chen 1998]
Subunits in Thermotoga maritima: trimer (3 * 60500, calculated from sequence) [Chen 1998]
Molecular weight in Thermotoga maritima: 200000 Da (gel filtration) [Chen 1998]
Cloning in Thermotoga maritima: expression in Escherichia coli. The catalytic and regulatory functions which, in the class B ATCases from members of the Enterobacteriaceae, Vibrio sp., and archaea, are carried out by specialized polypeptides, are combined on a single type of polypeptide assembled in trimers [Chen 1998]
Names used in Thermotoga maritima: aspartate transcarbamylase [Chen 1998]; ATCase [Chen 1998]

Protein in Saccharomyces cerevisiae: studied in [Jacobson 1973, Vorisek 1999]
Reaction and mechanism in Saccharomyces cerevisiae: carbamoyl phosphate + L-aspartate = phosphate + N-carbamoyl-L-aspartate (reaction mechanism) [Jacobson 1973]
Natural substrates and products in Saccharomyces cerevisiae: carbamoylphosphate + L-aspartate -> phosphate + N-carbamoyl-L-aspartate [Jacobson 1973, Vorisek 1999]
Substrates and products in Saccharomyces cerevisiae: carbamoyl phosphate + L-aspartate -> phosphate + N-carbamoyl-L-aspartate [Jacobson 1973, Vorisek 1999]
Inhibitors (-) in Saccharomyces cerevisiae: UTP [Jacobson 1973]
Localisation in Saccharomyces cerevisiae: endoplasmic reticulum [Vorisek 1999]; mitochondrial membrane [Vorisek 1999]; nuclear envelope [Vorisek 1999]; plasmalemma [Vorisek 1999]

Protein in Moritella profunda: studied in [De Vos 2005, De Vos 2007]
Substrates and products in Moritella profunda: carbamoyl phosphate + L-aspartate -> phosphate + N-carbamoyl-L-aspartate [De Vos 2007]
Activators (+) in Moritella profunda: ATP (dual regulatory pattern, activating the enzyme at low concentrations and inhibiting it in the mM range) [De Vos 2007]
Inhibitors (-) in Moritella profunda: ATP (dual regulatory pattern, activating the enzyme at low concentrations and inhibiting it in the mM range) [De Vos 2007]; CTP [De Vos 2007]; UTP [De Vos 2007]
Crystal structure in Moritella profunda: 3 catalytic and 3 regulatory subunits per asymmetric unit [De Vos 2005]; the crystal structure of the unliganded Moritella profunda ATCase shows resemblance to a more extreme T state reported previously for an Escherichia coli ATCase mutant [De Vos 2007]
Names used in Moritella profunda: ATCase [De Vos 2007]

Protein in Arabidopsis thaliana: studied in [Bassett 2003, Chen 2008]
Inhibitors (-) in Arabidopsis thaliana: N-(phosphonacetyl)-L-aspartate (treatment of seedling with 1 mM, results in delayed germination, inhibition of cotyledon expansion, leaf development and root growth. 2fold increase in enzyme activity and protein level) [Bassett 2003]; N-(phosphonacetyl)-L-aspartate [Chen 2008]
Ki in Arabidopsis thaliana: 0.000022 mM for N-(phosphonacetyl)-L-aspartate [Bassett 2003]
Source tissue in Arabidopsis thaliana: seedling [Bassett 2003]; root (markedly increased expression of PYRB in root tissues during the first 5 days after germination) [Chen 2008]
Names used in Arabidopsis thaliana: aspartate transcarbamoylase [Chen 2008]; ATCase [Chen 2008]; PYRB [Chen 2008]

Protein in Serratia marcescens: studied in [Jacobson 1973, Liu 1998]
Reaction and mechanism in Serratia marcescens: carbamoyl phosphate + L-aspartate = phosphate + N-carbamoyl-L-aspartate (reaction mechanism) [Jacobson 1973]
Natural substrates and products in Serratia marcescens: carbamoylphosphate + L-aspartate -> phosphate + N-carbamoyl-L-aspartate [Jacobson 1973, Liu 1998]
Substrates and products in Serratia marcescens: carbamoyl phosphate + L-aspartate -> phosphate + N-carbamoyl-L-aspartate [Jacobson 1973, Liu 1998]
Activators (+) in Serratia marcescens: CTP [Liu 1998]
Variants in Serratia marcescens: chimeric enzyme consisting of E.coli catalytic subunit and Serratia marcescens regulatory subunit [Liu 1998]
Subunits in Serratia marcescens: dodecameric structure, 2C3:3R2 i.e. 2 trimers of the catalytic subunit and 3 dimers of the regulatory subunit [Liu 1998]
Molecular weight in Serratia marcescens: 300000 Da (100000 Da and 300000 Da isoforms) [Jacobson 1973]

Protein in Trypanosoma cruzi: studied in [Matoba 2009, Nara 2012]
Natural substrates and products in Trypanosoma cruzi: direct intermolecular interactions between the enzymes catalyzing the first three reaction steps of the de novo pyrimidine biosynthetic pathway, carbamoylphosphate synthetase II (CPSII), aspartate transcarbamoylase (ATC), and dihydroorotase (DHO), of the parasitic protist Trypanosoma cruzi, interaction analysis, overview [Nara 2012]
Function in Trypanosoma cruzi: evolution (2 types of the enzyme occur: a CPSII-DHO-ATC fusion enzyme (CAD) found in animals, fungi, and amoebozoa, where the enzymes carbamoylphosphate synthetase II (CPSII), aspartate transcarbamoylase (ATC), and dihydroorotase (DHO), catalyzing the first three reaction steps of the de novo pyrimidine biosynthetic pathway, form a complex, and (2) stand-alone enzymes found in plants and the protist groups) [Nara 2012]
Crystal structure in Trypanosoma cruzi: in ligand free form and in complex with carbamoyl phosphate to 2.8 A and to 1.6 A resolution, respectively. Presence of two homotrimers in the asymmetric unit [Matoba 2009]
Cloning in Trypanosoma cruzi: expression in Eshcerichia coli [Matoba 2009]; coexpression of carbamoylphosphate synthetase II, aspartate transcarbamoylase, and dihydroorotase in Escherichia coli [Nara 2012]
Names used in Trypanosoma cruzi: aspartate transcarbamoylase [Nara 2012]; ATC [Nara 2012]

Protein in Citrobacter freundii: studied in [Jacobson 1973]
Reaction and mechanism in Citrobacter freundii: carbamoyl phosphate + L-aspartate = phosphate + N-carbamoyl-L-aspartate (reaction mechanism) [Jacobson 1973]
Natural substrates and products in Citrobacter freundii: carbamoylphosphate + L-aspartate -> phosphate + N-carbamoyl-L-aspartate [Jacobson 1973]
Substrates and products in Citrobacter freundii: carbamoyl phosphate + L-aspartate -> phosphate + N-carbamoyl-L-aspartate [Jacobson 1973]
Inhibitors (-) in Citrobacter freundii: nucleotides [Jacobson 1973]
Molecular weight in Citrobacter freundii: 93000 Da (250000 Da and 93000 Da isoforms) [Jacobson 1973]; 250000 Da (250000 Da and 93000 Da isoforms) [Jacobson 1973]

Protein in Pseudomonas alcaligenes: studied in [Santiago 2003]
Inhibitors (-) in Pseudomonas alcaligenes: ADP (5 mM, 19% residual activity) [Santiago 2003]; CTP (5 mM, 4% residual activity) [Santiago 2003]; diphosphate (5 mM, 6% residual activity) [Santiago 2003]; GDP (5 mM, 39% residual activity) [Santiago 2003]; UDP (5 mM, 11% residual activity) [Santiago 2003]; UMP (5 mM, 6% residual activity) [Santiago 2003]

Protein in Oryctolagus cuniculus: studied in [Jacobson 1973]
Reaction and mechanism in Oryctolagus cuniculus: carbamoyl phosphate + L-aspartate = phosphate + N-carbamoyl-L-aspartate (reaction mechanism) [Jacobson 1973]
Natural substrates and products in Oryctolagus cuniculus: carbamoylphosphate + L-aspartate -> phosphate + N-carbamoyl-L-aspartate [Jacobson 1973]
Substrates and products in Oryctolagus cuniculus: carbamoyl phosphate + L-aspartate -> phosphate + N-carbamoyl-L-aspartate [Jacobson 1973]
Source tissue in Oryctolagus cuniculus: erythrocyte [Jacobson 1973]; spleen [Jacobson 1973]

Protein in Pseudomonas vulgaris: studied in [Jacobson 1973]
Reaction and mechanism in Pseudomonas vulgaris: carbamoyl phosphate + L-aspartate = phosphate + N-carbamoyl-L-aspartate (reaction mechanism) [Jacobson 1973]
Natural substrates and products in Pseudomonas vulgaris: carbamoylphosphate + L-aspartate -> phosphate + N-carbamoyl-L-aspartate [Jacobson 1973]
Substrates and products in Pseudomonas vulgaris: carbamoyl phosphate + L-aspartate -> phosphate + N-carbamoyl-L-aspartate [Jacobson 1973]
Molecular weight in Pseudomonas vulgaris: 100000 Da (100000 Da and 300000 Da isofomrms) [Jacobson 1973]; 300000 Da (100000 Da and 300000 Da isoforms) [Jacobson 1973]

Protein in Salmonella enterica subsp. enterica serovar Typhimurium: studied in [Jacobson 1973]
Reaction and mechanism in Salmonella enterica subsp. enterica serovar Typhimurium: carbamoyl phosphate + L-aspartate = phosphate + N-carbamoyl-L-aspartate (reaction mechanism) [Jacobson 1973]
Natural substrates and products in Salmonella enterica subsp. enterica serovar Typhimurium: carbamoylphosphate + L-aspartate -> phosphate + N-carbamoyl-L-aspartate [Jacobson 1973]
Substrates and products in Salmonella enterica subsp. enterica serovar Typhimurium: carbamoyl phosphate + L-aspartate -> phosphate + N-carbamoyl-L-aspartate [Jacobson 1973]
Inhibitors (-) in Salmonella enterica subsp. enterica serovar Typhimurium: CTP [Jacobson 1973]
Molecular weight in Salmonella enterica subsp. enterica serovar Typhimurium: 300000 Da (100000 Da and 300000 Da isoforms) [Jacobson 1973]

Protein in Drosophila melanogaster: studied in [Jarry 1978]
Natural substrates and products in Drosophila melanogaster: carbamoylphosphate + L-aspartate -> phosphate + N-carbamoyl-L-aspartate (second enzyme of pyrimidine synthesis) [Jarry 1978]
Substrates and products in Drosophila melanogaster: carbamoyl phosphate + L-aspartate -> phosphate + N-carbamoyl-L-aspartate [Jarry 1978]
Specific activity in Drosophila melanogaster: 0.68 µmol/min/mg [Jarry 1978]
Source tissue in Drosophila melanogaster: cell culture (165-23 cell line) [Jarry 1978]; second instar larva [Jarry 1978]

Protein in Danio rerio: studied in [Coxam 2015]
Natural substrates and products in Danio rerio: CAD is a rate-limiting enzyme required for the formation of UDP sugar, upstream of two different metabolic pathways; the de novo biosynthesis of pyrimidine and pyrimide-based nucleotides, and the formation of UDP sugar intermediates, required for UDP-dependent glycosylation events [Coxam 2015]
Function in Danio rerio: malfunction (a missense mutation in the carbamoyl-phosphate synthetase 2, aspartate transcarbamylase, and dihydroorotase (cad) gene causes reduced lymphatic vessel development. The mutant also exhibits hyperbranching arteries, reminiscent of Notch pathway mutants. Notch signaling is significantly reduced in cadhu10125 mutants. hu10125 mutants display reduced formation of the thoracic duct and hyperbranched intersegmental arteries, penotype, overview) [Coxam 2015]; physiological function (carbamoyl-phosphate synthetase 2, aspartate transcarbamylase, and dihydroorotase form the CAD complex that is essential for UDP biosynthesis, which is necessary for protein glycosylation and de novo biosynthesis of pyrimidine-based nucleotides. CAD is an unappreciated mechanism that regulates Notch/Vegf signaling during angiogenesis) [Coxam 2015]
Names used in Danio rerio: aspartate transcarbamylase [Coxam 2015]; CAD [Coxam 2015]

Protein in Azotobacter vinelandii: studied in [Jacobson 1973]
Reaction and mechanism in Azotobacter vinelandii: carbamoyl phosphate + L-aspartate = phosphate + N-carbamoyl-L-aspartate (reaction mechanism) [Jacobson 1973]
Natural substrates and products in Azotobacter vinelandii: carbamoylphosphate + L-aspartate -> phosphate + N-carbamoyl-L-aspartate [Jacobson 1973]
Substrates and products in Azotobacter vinelandii: carbamoyl phosphate + L-aspartate -> phosphate + N-carbamoyl-L-aspartate [Jacobson 1973]
Molecular weight in Azotobacter vinelandii: 300000 Da (100000 Da and 300000 Da isoforms) [Jacobson 1973]

Protein in Halobacterium salinarum: studied in [Jacobson 1973]
Reaction and mechanism in Halobacterium salinarum: carbamoyl phosphate + L-aspartate = phosphate + N-carbamoyl-L-aspartate (reaction mechanism) [Jacobson 1973]
Natural substrates and products in Halobacterium salinarum: carbamoylphosphate + L-aspartate -> phosphate + N-carbamoyl-L-aspartate [Jacobson 1973]
Substrates and products in Halobacterium salinarum: carbamoyl phosphate + L-aspartate -> phosphate + N-carbamoyl-L-aspartate [Jacobson 1973]
Inhibitors (-) in Halobacterium salinarum: CTP [Jacobson 1973]

Protein in Lactuca sativa: studied in [Jacobson 1973]
Reaction and mechanism in Lactuca sativa: carbamoyl phosphate + L-aspartate = phosphate + N-carbamoyl-L-aspartate (reaction mechanism) [Jacobson 1973]
Natural substrates and products in Lactuca sativa: carbamoylphosphate + L-aspartate -> phosphate + N-carbamoyl-L-aspartate [Jacobson 1973]
Substrates and products in Lactuca sativa: carbamoyl phosphate + L-aspartate -> phosphate + N-carbamoyl-L-aspartate [Jacobson 1973]
Source tissue in Lactuca sativa: seedling [Jacobson 1973]

Protein in Eleusine coracana: studied in [Rao 1979]
Natural substrates and products in Eleusine coracana: carbamoylphosphate + L-aspartate -> phosphate + N-carbamoyl-L-aspartate [Rao 1979]
Substrates and products in Eleusine coracana: carbamoyl phosphate + L-aspartate -> phosphate + N-carbamoyl-L-aspartate [Rao 1979]
Inhibitors (-) in Eleusine coracana: UMP [Rao 1979]
Specific activity in Eleusine coracana: 0.8 µmol/min/mg [Rao 1979]

Protein in Lathyrus sativus: studied in [Rao 1979]
Natural substrates and products in Lathyrus sativus: carbamoylphosphate + L-aspartate -> phosphate + N-carbamoyl-L-aspartate [Rao 1979]
Substrates and products in Lathyrus sativus: carbamoyl phosphate + L-aspartate -> phosphate + N-carbamoyl-L-aspartate [Rao 1979]
Inhibitors (-) in Lathyrus sativus: UMP [Rao 1979]
Specific activity in Lathyrus sativus: 0.7 µmol/min/mg [Rao 1979]

Protein in Trigonella foenum-graecum: studied in [Rao 1979]
Natural substrates and products in Trigonella foenum-graecum: carbamoylphosphate + L-aspartate -> phosphate + N-carbamoyl-L-aspartate [Rao 1979]
Substrates and products in Trigonella foenum-graecum: carbamoyl phosphate + L-aspartate -> phosphate + N-carbamoyl-L-aspartate [Rao 1979]
Inhibitors (-) in Trigonella foenum-graecum: UMP [Rao 1979]
Specific activity in Trigonella foenum-graecum: 0.44 µmol/min/mg [Rao 1979]

Protein in Neobodo saliens: studied in [Annoura 2007]
Natural substrates and products in Neobodo saliens: ACT-DHOD gene is transcribed to ACT-DHOD mRNA, translated to the single protein, ACT-DHOD, and finally converted to mature independent DHOD and ACT [Annoura 2007]
Subunits in Neobodo saliens: x * 35000, SDS-PAGE [Annoura 2007]
Molecular weight in Neobodo saliens: 35000 Da (x * 35000, SDS-PAGE) [Annoura 2007]
Names used in Neobodo saliens: ACT [Annoura 2007]

Protein in Thermus thermophilus: pyrB (Q5SK66) [Kanagarajan 2014]
Natural substrates and products in Thermus thermophilus: carbamoyl phosphate + L-aspartate -> phosphate + N-carbamoyl-L-aspartate [Kanagarajan 2014]
Function in Thermus thermophilus: three-dimensional enzyme homology structure modeling using the crystal structure of ATCase from Pyrococcus abyssi, PDB ID:1ML4, molecular dynamics simulations and enzyme conformation stability, ligand binding study, overview. The residues Thr53, Arg104, and Gln219 are consistently involved in strong hydrogen-bonding interactions and play a vital role in the TtATCase activity [Kanagarajan 2014]
Names used in Thermus thermophilus: aspartate trans carbamoylase [Kanagarajan 2014]; ATCase [Kanagarajan 2014]

Protein in Pigeon: studied in [Lowenstein 1956]
Natural substrates and products in Pigeon: carbamoylphosphate + L-aspartate -> phosphate + N-carbamoyl-L-aspartate [Lowenstein 1956]
Substrates and products in Pigeon: carbamoyl phosphate + L-aspartate -> phosphate + N-carbamoyl-L-aspartate [Lowenstein 1956]
Source tissue in Pigeon: liver [Lowenstein 1956]

Protein in Klebsiella aerogenes / Neurospora crassa: studied in [Jacobson 1973]
Reaction and mechanism in Klebsiella aerogenes / Neurospora crassa: carbamoyl phosphate + L-aspartate = phosphate + N-carbamoyl-L-aspartate (reaction mechanism) [Jacobson 1973]
Natural substrates and products in Klebsiella aerogenes / Neurospora crassa: carbamoylphosphate + L-aspartate -> phosphate + N-carbamoyl-L-aspartate [Jacobson 1973]
Substrates and products in Klebsiella aerogenes / Neurospora crassa: carbamoyl phosphate + L-aspartate -> phosphate + N-carbamoyl-L-aspartate [Jacobson 1973]

Protein in Vibrio natriegens: studied in [Xu 1998]
Natural substrates and products in Vibrio natriegens: carbamoylphosphate + L-aspartate -> phosphate + N-carbamoyl-L-aspartate [Xu 1998]
Substrates and products in Vibrio natriegens: carbamoyl phosphate + L-aspartate -> phosphate + N-carbamoyl-L-aspartate [Xu 1998]
Molecular weight in Vibrio natriegens: 300000 Da [Xu 1998]

Protein in Vibrio sp. 2693: isolated from the deep atlantic [Xu 1998]
Natural substrates and products in Vibrio sp. 2693: carbamoylphosphate + L-aspartate -> phosphate + N-carbamoyl-L-aspartate [Xu 1998]
Substrates and products in Vibrio sp. 2693: carbamoyl phosphate + L-aspartate -> phosphate + N-carbamoyl-L-aspartate [Xu 1998]

Protein in Deinococcus radiophilus: studied in [McPhail 2009]
Function in Deinococcus radiophilus: metabolism (the aspartate amino-N can be the source of nitrogen for glutamine synthesis by a substrate-channelled pathway which delivers glutamine to carbamoyl phosphate synthetase) [McPhail 2009]
Subunits in Deinococcus radiophilus: ATCase and dihydroorotase form a non-covalently bonded complex which probably consists of six polypeptide chains of dihydroorotase and six of ATCase. All the ATCase and dihydroorotase activity in Deinococcus radiophilus occurs in the form of this complex [McPhail 2009]

References:
[Mori 1978] Mori, M.; Tatibana, M. A multienzyme complex of carbamoyl-phosphate synthase (glutamine):aspartate carbamoyltransferase:dihydroorotase (rat ascites hepatoma cells and rat liver) (1978), Methods Enzymol., 51, 111-121.
[Lowenstein 1956] Lowenstein, J.M.; Cohen, P.P. Studies on the biosynthesis of carbamylaspartic acid (1956), J. Biol. Chem., 220, 57-70.
[Jacobson 1973] Jacobson, G.R.; Stark, G.R. Aspartate transcarbamylases (1973), The Enzymes, 3rd Ed. (Boyer, P. D. , ed. ), 9, 225-308.
[Yon 1973] Yon, R.J. Wheat-germ aspartate transcarbamoylase: potentiation of end-product inhibition in vitro by deoxycholate (1973), Biochem. Soc. Trans., 1, 676-678.
[Rao 1979] Rao, G.S.J.; Savithri, H.S.; Seethalakshmi, S.; Rao, N.A. Plant aspartate transcarbamylase: an affinity chromatographic method for the purification of the enzyme from germinated seedings (1979), Anal. Biochem., 95, 401-405.
[Yon 1981] Yon, R.J. Versatility of mixed-function adsorbents in biospecific protein desorption: accidental affinity and an improved purification of aspartate transcarbamoylase from wheat germ (1981), Anal. Biochem., 113, 219-228.
[Grayson 1979] Grayson, J.E.; Yon, R.J.; Butterworth, P.J. Wheat-germ aspartate transcarbamoylase. Purification and cold-lability (1979), Biochem. J., 183, 239-245.
[Mathieu 1985] Mathieu, M. Partial characterization of aspartate transcarbamylase from the mantle of the mussel Mytilus edulis (1985), Comp. Biochem. Physiol. B, 82, 667-674.
[Jarry 1978] Jarry, B.P. Purification of aspartate transcarbamylase from Drosophila melanogaster (1978), Eur. J. Biochem., 87, 533-540.
[Khan 1996] Khan, A.; Chowdhry, B.Z.; Yon, R.J. Effects of lipids on nucleotide inhibition of wheat-germ aspartate transcarbamoylase: evidence of an additional level of control? (1996), Biochem. J., 313, 669-673.
[Burns 1997] Burns, B.P.; Mendz, G.L.; Hazell, S.L. In situ properties of Helicobacter pylori aspartate carbamoyltransferase (1997), Arch. Biochem. Biophys., 347, 119-125.
[Xu 1998] Xu, Y.; Zhang, Y.; Liang, Z.; Van de Casteele, M.; Legrain, C.; Glansdorff, N. Aspartate carbamoyltransferase from a psychrophilic deep-sea bacterium, Vibrio strain 2693: properties of the enzyme, genetic organization and synthesis in Escherichia coli (1998), Microbiology, 144, 1435-1441.
[Liu 1998] Liu, L.; Wales, M.E.; Wild, J.R. Temperature effects on the allosteric responses of native and chimeric aspartate transcarbamoylases (1998), J. Mol. Biol., 282, 891-901.
[Khan 1999] Khan, A.I.; Chowdhry, B.Z.; Yon, R.J. Wheat germ aspartate transcarbamoylase: revised purification, stability and re-evaluation of regulatory kinetics in terms of the Monod-Wyman-Changeux model (1999), Eur. J. Biochem., 259, 71-78.
[Vorisek 1999] Vorisek, J.; Noaillac-Depeyre, J.; Denis-Duphil, M. Life-cycle-dependent changes of aspartate carbamoyltransferase localization in membranes of Saccharomyces cerevisiae - centrifugal elutriation and ultracytochemical study (1999), Folia Microbiol. (Praha), 44, 289-294.
[De Vos 2005] De Vos, D.; Hulpiau, P.; Vergauwen, B.; Savvides, S.N.; Van Beeumen, J. Expression, purification, crystallization and preliminary X-ray crystallographic studies of a cold-adapted aspartate carbamoyltransferase from Moritella profunda (2005), Acta Crystallogr. Sect. F, 61, 279-281.
[Etchian 2003] Etchian, O.A.; Pellerin, J. Characterization of aspartate transcarbamylase activity from gonads of the soft shell clam, Mya arenaria (2003), Comp. Biochem. Physiol. B, 134, 615-629.
[Etchian 2004] Etchian, O.A.; Pellerin, J.; Audet, C.; Mathieu, M. Sexual maturation and related changes in aspartate transcarbamylase activity of gonad tissues in the soft shell clam (Mya arenaria) (2004), Comp. Biochem. Physiol. B, 139, 287-297.
[Santiago 2003] Santiago, M.F.; West, T.P. Comparison of aspartate transcarbamoylase regulation in Pseudomonas alcaligenes and Pseudomonas mendocina (2003), J. Basic Microbiol., 43, 75-79.
[Bassett 2003] Bassett, E.V.; Bouchet, B.Y.; Carr, J.M.; Williamson, C.L.; Slocum, R.D. PALA-mediated pyrimidine starvation increases expression of aspartate transcarbamoylase (pyrB) in Arabidopsis seedlings (2003), Plant Physiol. Biochem., 41, 695-703.
[Annoura 2007] Annoura, T.; Sariego, I.; Nara, T.; Makiuchi, T.; Fujimura, T.; Taka, H.; Mineki, R.; Murayama, K.; Aoki, T. Dihydroorotate dehydrogenase arises from novel fused gene product with aspartate carbamoyltransferase in Bodo saliens (2007), Biochem. Biophys. Res. Commun., 358, 253-258.
[De Vos 2007] De Vos, D.; Xu, Y.; Hulpiau, P.; Vergauwen, B.; Van Beeumen, J.J. Structural investigation of cold activity and regulation of aspartate carbamoyltransferase from the extreme psychrophilic bacterium Moritella profunda (2007), J. Mol. Biol., 365, 379-395.
[Chen 2008] Chen, C.T.; Slocum, R.D. Expression and functional analysis of aspartate transcarbamoylase and role of de novo pyrimidine synthesis in regulation of growth and development in Arabidopsis (2008), Plant Physiol. Biochem., 46, 150-159.
[McPhail 2009] McPhail, D.; Cheung, M.K.; Brown, J.; Shepherdson, M. Factors accelerating pyrimidine production in Deinococcus radiophilus (2009), Arch. Microbiol., 191, 73-82.
[Matoba 2009] Matoba, K.; Nara, T.; Aoki, T.; Honma, T.; Tanaka, A.; Inoue, M.; Matsuoka, S.; Inaoka, D.K.; Kita, K.; Harada, S. Crystallization and preliminary X-ray analysis of aspartate transcarbamoylase from the parasitic protist Trypanosoma cruzi (2009), Acta Crystallogr. Sect. F, 65, 933-936.
[Nara 2012] Nara, T.; Hashimoto, M.; Hirawake, H.; Liao, C.W.; Fukai, Y.; Suzuki, S.; Tsubouchi, A.; Morales, J.; Takamiya, S.; Fujimura, T.; Taka, H.; Mineki, R.; Fan, C.K.; Inaoka, D.K.; Inoue, M.; Tanaka, A.; Harada, S.; Kita, K.; Aoki, T. Molecular interaction of the first 3 enzymes of the de novo pyrimidine biosynthetic pathway of Trypanosoma cruzi (2012), Biochem. Biophys. Res. Commun., 418, 140-143.
[Coxam 2015] Coxam, B.; Neyt, C.; Grassini, D.R.; Le Guen, L.; Smith, K.A.; Schulte-Merker, S.; Hogan, B.M. carbamoyl-phosphate synthetase 2, aspartate transcarbamylase, and dihydroorotase (cad) regulates Notch signaling and vascular development in zebrafish (2015), Dev. Dyn., 244, 1-9.
[Kanagarajan 2014] Kanagarajan, S.; Mutharasappan, N.; Dhamodharan, P.; Jeyaraman, M.; Ramadas, K.; Jeyaraman, J. Exploring the structural features of aspartate trans carbamoylase (TtATCase) from Thermus thermophilus HB8 through in silico approaches: a potential drug target for inborn error of pyrimidine metabolism (2014), J. Biomol. Struct. Dyn., 32, 591-601.
[Chen 1998] Chen, P.; Van Vliet, F.; Van De Casteele, M.; Legrain, C.; Cunin, R.; Glansdorff, N. Aspartate transcarbamylase from the hyperthermophilic eubacterium Thermotoga maritima Fused catalytic and regulatory polypeptides form an allosteric enzyme (1998), J. Bacteriol., 180, 6389-6391 .